novak1 (SBML model, repository ICB-DCM/solverstudy)

Organism: Xenopus laevis

Compartments: cytoplasm (size 1) GO:0005737

Species
- intermediary enzyme: symbol IE; initial 0; fixed
- phosphorylated intermediary enzyme: symbol IE_p; initial 0
- ubiquitin conjugating enzyme: symbol UbE; initial 0; fixed; GO:0031371
- ubiquitin conjugating enzyme: symbol UbE_star; initial 0; GO:0031371
- cdc2: initial 0; fixed; UniProt P35567 cdk1-a
- cdc25: initial 0; fixed; UniProt P30311 cdc25-3
- phosphorylated cdc25: symbol cdc25_p; initial 0; UniProt P30311 cdc25-3
- cyclin: initial 100; InterPro IPR015454
- cyclin-cdc2 dimer: symbol dimer; initial 0; UniProt P35567 cdk1-a; InterPro IPR015454
- Thr161 phosphorylated dimer(active MPF): symbol dimer_p; initial 0; UniProt P35567 cdk1-a; InterPro IPR015454
- Tyr15 phosphorylated dimer: symbol p_dimer; initial 0; UniProt P35567 cdk1-a; InterPro IPR015454
- Thr161-Tyr15 phosphorylated dimer: symbol p_dimer_p; initial 0; UniProt P35567 cdk1-a; InterPro IPR015454
- wee1: initial 0; fixed; UniProt P47817 wee2-a
- phosphorylated wee1: symbol wee1_p; initial 0; UniProt P47817 wee2-a

Reactions
1. cyclin synthesis: (nothing) => cyclin
   rate = k1AA
   GO:0006412
2. cyclin degradation: Tyr15 phosphorylated dimer => (nothing)
   rate = k2 * p_dimer
   GO:0008054
3. Thr161 dephosphorylation: Thr161-Tyr15 phosphorylated dimer => Tyr15 phosphorylated dimer
   rate = kinh * p_dimer_p
   GO:0000079
4. Tyr15 phosphorylation: Thr161 phosphorylated dimer(active MPF) => Thr161-Tyr15 phosphorylated dimer
   modifier: wee1
   rate = kwee * dimer_p
   GO:0045736, Reactome REACT_6178, EC 2.7.10.2
5. Tyr15 dephosphorylation: Thr161-Tyr15 phosphorylated dimer => Thr161 phosphorylated dimer(active MPF)
   modifier: cdc25
   rate = k25 * p_dimer_p
   GO:0045737, Reactome REACT_6257.1, EC 3.1.3.48
6. cyclin degradation: Thr161-Tyr15 phosphorylated dimer => (nothing)
   rate = k2 * p_dimer_p
   GO:0008054
7. cyclin degradation: Thr161 phosphorylated dimer(active MPF) => (nothing)
   rate = k2 * dimer_p
   GO:0008054
8. cdc25 activation: cdc25 => phosphorylated cdc25
   modifier: Thr161 phosphorylated dimer(active MPF) (raises the rate)
   rate = ka * dimer_p * (total_cdc25 - cdc25_p) / (K_a + total_cdc25 - cdc25_p)
   GO:0004674, EC 2.7.11.22
9. cdc25 deactivation: phosphorylated cdc25 => cdc25
   rate = kbPPase * cdc25_p / (K_b + cdc25_p)
   GO:0044257
10. wee1 deactivation: wee1 => phosphorylated wee1
   modifier: Thr161 phosphorylated dimer(active MPF) (raises the rate)
   rate = ke * dimer_p * (total_wee1 - wee1_p) / (K_e + total_wee1 - wee1_p)
   EC 2.7.11.22, GO:0044257
11. cyclin degradation: cyclin => (nothing)
   rate = k2 * cyclin
   GO:0008054
12. wee1 activation: phosphorylated wee1 => wee1
   rate = kfPPase * wee1_p / (K_f + wee1_p)
13. intermediary enzyme activation: intermediary enzyme => phosphorylated intermediary enzyme
   modifier: Thr161 phosphorylated dimer(active MPF) (raises the rate)
   rate = kg * dimer_p * (total_IE - IE_p) / (K_g + total_IE - IE_p)
   EC 2.7.11.22
14. intermediary enzyme deactivation: phosphorylated intermediary enzyme => intermediary enzyme
   rate = khPPAse * IE_p / (K_h + IE_p)
   GO:0044257
15. ubiquitin conjugating enzyme activation: ubiquitin conjugating enzyme (UbE) => ubiquitin conjugating enzyme (UbE_star)
   modifier: phosphorylated intermediary enzyme (raises the rate)
   rate = kc * IE_p * (total_UbE - UbE_star) / (K_c + total_UbE - UbE_star)
16. ubiquitin conjugating enzyme deactivation: ubiquitin conjugating enzyme (UbE_star) => ubiquitin conjugating enzyme (UbE)
   rate = kd_anti_IE * UbE_star / (K_d + UbE_star)
17. cyclin-cdc2 dimer formation: cyclin + cdc2 => cyclin-cdc2 dimer
   rate = k3 * cyclin * cdc2
   GO:0030332
18. Thr161 dephosphorylation: Thr161 phosphorylated dimer(active MPF) => cyclin-cdc2 dimer
   rate = kinh * dimer_p
   GO:0045736
19. Tyr15 phosphorylation: cyclin-cdc2 dimer => Tyr15 phosphorylated dimer
   rate = kwee * dimer
   GO:0045736, Reactome REACT_6178, EC 2.7.10.2
20. Thr161 phosphorylation: cyclin-cdc2 dimer => Thr161 phosphorylated dimer(active MPF)
   rate = kcak * dimer
   GO:0045737
21. cyclin degradation: cyclin-cdc2 dimer => (nothing)
   rate = k2 * dimer
   GO:0008054
22. Tyr15 dephosphorylation: Tyr15 phosphorylated dimer => cyclin-cdc2 dimer
   rate = k25 * p_dimer
   GO:0045737, Reactome REACT_6257.1, EC 3.1.3.48
23. Thr161 phosphorylation: Tyr15 phosphorylated dimer => Thr161-Tyr15 phosphorylated dimer
   rate = kcak * p_dimer
   GO:0000079

Rules and equations
- wee1 = total_wee1 - wee1_p
- cdc25 = total_cdc25 - cdc25_p
- cdc2 = total_cdc2 - (dimer + p_dimer + p_dimer_p + dimer_p)
- UbE = total_UbE - UbE_star
- IE = total_IE - IE_p
- k2 = V2_prime * (total_UbE - UbE_star) + V2_double_prime * UbE_star
- kwee = Vwee_prime * wee1_p + Vwee_double_prime * (total_wee1 - wee1_p)
- Y15P = p_dimer + p_dimer_p
- total_cyclin = cyclin + dimer + dimer_p + p_dimer + p_dimer_p
- k25 = V25_prime * (total_cdc25 - cdc25_p) + V25_double_prime * cdc25_p

Parameters
K_a = 0.1; K_b = 0.1; K_c = 0.01; K_d = 0.01; K_e = 0.3; K_f = 0.3; K_g = 0.01; K_h = 0.01; V25_double_prime = 2; V25_prime = 0.1; V2_double_prime = 1; V2_prime = 0.015
Vwee_double_prime = 1; Vwee_prime = 0.1; k1AA = 1; k3 = 0.01; ka = 0.01; kbPPase = 0.125; kc = 0.1; kcak = 0.25; kd_anti_IE = 0.095; ke = 0.0133; kfPPase = 0.1; kg = 0.0065
khPPAse = 0.087; kinh = 0.025; total_IE = 1; total_UbE = 1; total_cdc2 = 100; total_cdc25 = 1; total_wee1 = 1